Reaction: L-Ornithine + 2-Oxoglutarate <-> L-Glutamate + 3,4-Dihydro-2H-Pyrrole-2-carboxylate (SABIO-RK)

Arabidopsis thaliana: ornithine aminotransferase (EC 2.6.1.13), DELTA-OAT (Q9FNK4). Source: Isolation of the ornithine-delta- aminotransferase cDNA and effect of salt stress on its expression in Arabidopsis thaliana (PMID 9576796).
  2-Oxoglutarate + L-Ornithine => L-Glutamate + 3,4-Dihydro-2H-Pyrrole-2-carboxylate; cofactor Pyridoxal phosphate
  L-Ornithine + 2-Oxoglutarate => L-Glutamate + 3,4-Dihydro-2H-Pyrrole-2-carboxylate; cofactor Pyridoxal phosphate
Rattus norvegicus: ornithine aminotransferase (EC 2.6.1.13), Oat (P04182).
  L-Ornithine + 2-Oxoglutarate => 3,4-Dihydro-2H-Pyrrole-2-carboxylate + L-Glutamate; tissue liver; cofactor Pyridoxal phosphate; rate law Michaelis-Menten; pH 8, 37 °C; concentration(L-Ornithine) 0 to 0.005 M, Vmax 0.000255 katal g^-1, concentration(2-Oxoglutarate) 0.01 M, Km(L-Ornithine) 0.001 M
  L-Ornithine + 2-Oxoglutarate => L-Glutamate + 3,4-Dihydro-2H-Pyrrole-2-carboxylate; tissue liver; cofactor Pyridoxal phosphate; rate law Michaelis-Menten; pH 8, 37 °C; concentration(2-Oxoglutarate) 0.01 M, Km(L-Ornithine) 0.0009 M, concentration(L-Ornithine) 0 to 0.005 M, Vmax 0.0001967 katal g^-1
  2-Oxoglutarate + L-Ornithine => 3,4-Dihydro-2H-Pyrrole-2-carboxylate + L-Glutamate; tissue liver; cofactor Pyridoxal phosphate; rate law Michaelis-Menten; pH 8, 37 °C; Vmax 0.0003867 katal g^-1, Km(L-Ornithine) 0.0011 M, concentration(2-Oxoglutarate) 0.01 M, concentration(L-Ornithine) 0 to 0.005 M
  L-Ornithine + 2-Oxoglutarate => L-Glutamate + 3,4-Dihydro-2H-Pyrrole-2-carboxylate; tissue liver; inhibited by L-Valine; cofactor Pyridoxal phosphate; rate law Inhibition; pH 8, 37 °C; concentration(2-Oxoglutarate) 0.01 M, Ki(L-Valine) 0.004 M, concentration(L-Ornithine) 0.005 M
  L-Ornithine + 2-Oxoglutarate => 3,4-Dihydro-2H-Pyrrole-2-carboxylate + L-Glutamate; tissue liver; inhibited by L-Valine; cofactor Pyridoxal phosphate; rate law Inhibition; pH 8, 37 °C; concentration(2-Oxoglutarate) 0.01 M, Ki(L-Valine) 0.0065 M, concentration(L-Ornithine) 0.005 M
  L-Ornithine + 2-Oxoglutarate => 3,4-Dihydro-2H-Pyrrole-2-carboxylate + L-Glutamate; tissue liver; inhibited by L-Valine; cofactor Pyridoxal phosphate; rate law Inhibition; pH 8, 37 °C; concentration(L-Ornithine) 0.005 M, concentration(2-Oxoglutarate) 0.01 M, Ki(L-Valine) 0.0065 M
  L-Ornithine + 2-Oxoglutarate => L-Glutamate + 3,4-Dihydro-2H-Pyrrole-2-carboxylate; tissue liver; cofactor Pyridoxal phosphate; rate law Michaelis-Menten; pH 8, 37 °C; Km(2-Oxoglutarate) 0.0018 M, Vmax 0.000255 katal g^-1, concentration(L-Ornithine) 0.005 M, concentration(2-Oxoglutarate) 0 to 0.01 M
  L-Ornithine + 2-Oxoglutarate => 3,4-Dihydro-2H-Pyrrole-2-carboxylate + L-Glutamate; tissue liver; cofactor Pyridoxal phosphate; rate law Michaelis-Menten; pH 8, 37 °C; concentration(L-Ornithine) 0.005 M, concentration(2-Oxoglutarate) 0 to 0.01 M, Vmax 0.0001967 katal g^-1, Km(2-Oxoglutarate) 0.0014 M
  2-Oxoglutarate + L-Ornithine => L-Glutamate + 3,4-Dihydro-2H-Pyrrole-2-carboxylate; tissue liver; cofactor Pyridoxal phosphate; rate law Michaelis-Menten; pH 8, 37 °C; concentration(2-Oxoglutarate) 0 to 0.01 M, Vmax 0.0003867 katal g^-1, Km(2-Oxoglutarate) 0.0014 M, concentration(L-Ornithine) 0.005 M
Rattus norvegicus: ornithine aminotransferase (EC 2.6.1.13), Oat (P04182). Source: Purification and Properties of Rat Liver Ornithine delta-Transaminase (PMID 14284729).
  2-Oxoglutarate + L-Ornithine => L-Glutamate + 3,4-Dihydro-2H-Pyrrole-2-carboxylate; tissue liver; rate law Michaelis-Menten; pH 7.1, 37 °C; concentration(2-Oxoglutarate) 0 to 0.00375 M, Km(2-Oxoglutarate) 0.00028 M, Vmax 8.444e-06 mol s^-1 g^-1, concentration(L-Ornithine) 0.035 M, concentration(unknown compound) 0.08 mg/ml
  2-Oxoglutarate + L-Ornithine => 3,4-Dihydro-2H-Pyrrole-2-carboxylate + L-Glutamate; tissue liver; rate law Michaelis-Menten; pH 7.1, 37 °C; concentration(unknown compound) 0.06 mg/ml, concentration(2-Oxoglutarate) 0.003 M, Vmax 8.444e-06 mol s^-1 g^-1, Km(L-Ornithine) 0.0028 M, concentration(L-Ornithine) 0 to 0.035 M